# GLUK3 glutamate ionotropic kainate-type receptor complex
Organism: Homo sapiens
Complex Portal accession: CPX-8524
Also called: Glutamate receptor 7 complex (GluR7); KAR receptor complex; GRIK3 receptor complex; GluK3 receptor complex
Assembly: Homotetramer

An ionotropic glutamate receptor which localizes either post-synaptically to drive synaptic depolarization or pre-synaptically to regulate neurotransmitter release. Belonging to the kainate-type glutamate receptors (KARs) sub-family, GluKs are ligand-gated cation channels activated by the neurotransmitter l-glutamate. GluKs play complex roles in neural development and CNS function.

Properties: GluKs are modular in structure, where a receptor is comprised of an extracellular N-terminal domain (NTD), a ligand-binding domain (LBD), three transmembrane domains (TMDs), a re-entrant P loop, and an intracellular C-terminal domain, which together form the central ion channel. GluKs are able to co-assemble to generate functionally diverse receptors with a range of biophysical properties. GluKs form tetrameric cation conductive channels that become activated by glutamate released presynaptically. GluK3 binding to L-glutamate results in a conformational change which leads to the opening of the cation channel. This causes the conversion of a chemical signal into an electrical impulse and an influx of calcium and sodium ions, leading to membrane depolarization. The receptor then desensitizes rapidly and enters a transient inactive state, characterized by the presence of the bound agonist. GLUK3 shows the least affinity for glutamate compared to the GLUK1 and GLUK2 homotetramers.

Gene Ontology: glutamate receptor signaling pathway (GO:0007215); kainate selective glutamate receptor activity (GO:0015277); kainate selective glutamate receptor complex (GO:0032983); glutamate binding (GO:0016595); glutamatergic synapse (GO:0098978)

Components:
1. GRIK3 (Glutamate receptor ionotropic, kainate 3, UniProt Q13003), 4 copies

Disease: Implicated in major depressive disorder (MDD) with a genetic maternal association.
Reactome: R-HSA-500705
Evidence: biological system reconstruction evidence based on orthology evidence used in manual assertion (ECO:0005544)
References: PMID 16958029, PMID 34706237